RHEA:27501: 3',5'-di-O-methyltricetin + S-adenosyl-L-methionine = 3',4',5'-O-trimethyltricetin + S-adenosyl-L-homocysteine + H(+)

Participants:
- 3',5'-di-O-methyltricetin [3',5'-di-O-methyltricetin(1−)]: CHEBI:60016; formula C17H13O7, charge -1; SMILES COc1cc(-c2cc(=O)c3c(O)cc([O-])cc3o2)cc(OC)c1O
- S-adenosyl-L-methionine [S-adenosyl-L-methionine zwitterion]: CHEBI:59789; formula C15H23N6O5S, charge 1; SMILES C[S+](CC[C@H]([NH3+])C(=O)[O-])C[C@H]1O[C@@H](n2cnc3c(N)ncnc32)[C@H](O)[C@@H]1O
- 3',4',5'-O-trimethyltricetin [3',4',5'-O-trimethyltricetin(1−)]: CHEBI:60020; formula C18H15O7, charge -1; SMILES COc1cc(-c2cc(=O)c3c(O)cc([O-])cc3o2)cc(OC)c1OC
- S-adenosyl-L-homocysteine [S-adenosyl-L-homocysteine zwitterion]: CHEBI:57856; formula C14H20N6O5S, charge 0; SMILES Nc1ncnc2c1ncn2[C@@H]1O[C@H](CSCC[C@H]([NH3+])C(=O)[O-])[C@@H](O)[C@H]1O
- H(+) [hydron]: CHEBI:15378; formula H, charge 1; SMILES [H+]
Reaction SMILES (left to right): COC1=CC(C2=CC(=O)C3=C(O)C=C([O-])C=C3O2)=CC(OC)=C1O.C[S+](CC[C@H]([NH3+])C(=O)[O-])C[C@H]1O[C@@H](N2C=NC3=C2N=CN=C3N)[C@H](O)[C@@H]1O>>COC1=CC(C2=CC(=O)C3=C(O)C=C([O-])C=C3O2)=CC(OC)=C1OC.NC1=NC=NC2=C1N=CN2[C@@H]1O[C@H](CSCC[C@H]([NH3+])C(=O)[O-])[C@@H](O)[C@H]1O.[H+]
Status: approved, chemically balanced.
Cross-references: MetaCyc RXN-11584; KEGG R09678
Comment: RHEA:27501 part of RHEA:32351

Literature: PMID:18397325, PMID:16730127, PMID:19211254
